OptFlux repository model iIN800: Pyruvate metabolism
Organism: Saccharomyces cerevisiae S288C
20 reactions and 18 genes.

reaction | equation | compartment | EC | gene rule | PMID
S-(hydroxymethyl)glutathione dehydrogenase | ethanol_C2H6O + NAD(+)_C21H27N7O14P2 <=> NADH_C21H29N7O14P2 + acetaldehyde_C2H4O | cytosol | 1.1.1.284 | SFA1 [YDL168W] | -
Alcohol dehydrogenase 2 | ethanol_C2H6O + NAD(+)_C21H27N7O14P2 <=> NADH_C21H29N7O14P2 + acetaldehyde_C2H4O | cytosol | 1.1.1.1 | ADH2 [YMR303C] | -
Alcohol dehydrogenase 1 | ethanol_C2H6O + NAD(+)_C21H27N7O14P2 <=> NADH_C21H29N7O14P2 + acetaldehyde_C2H4O | cytosol | 1.1.1.1 | ADH1 [YOL086C] | -
Alcohol dehydrogenase 5 | ethanol_C2H6O + NAD(+)_C21H27N7O14P2 <=> NADH_C21H29N7O14P2 + acetaldehyde_C2H4O | cytosol | 1.1.1.1 | ADH5 [YBR145W] | -
Alcohol dehydrogenase 4 | ethanol_C2H6O + NAD(+)_C21H27N7O14P2 <=> NADH_C21H29N7O14P2 + acetaldehyde_C2H4O | cytosol | 1.1.1.1 | ADH4 [YGL256W] | -
S-(hydroxymethyl)glutathione dehydrogenase | formaldehyde_CH2O + NAD(+)_C21H27N7O14P2 + glutathione_C10H17N3O6S <=> NADH_C21H29N7O14P2 + S-formylglutathione_C11H17N3O7S | cytosol | 1.1.1.284 | SFA1 [YDL168W] | -
S-formylglutathione hydrolase | S-formylglutathione_C11H17N3O7S <=> formate_CH2O2 + glutathione_C10H17N3O6S | cytosol | 3.1.2.12 | YJL068C | -
D-lactate dehydrogenase [cytochrome] 1, mitochondrial | (R)-lactate_C3H6O3 + 2 ferricytochrome c => 2 ferrocytochrome c + pyruvate_C3H4O3 | mitochondria | 1.1.2.4 | DLD1 [YDL174C] | -
Dihydrolipoyl dehydrogenase, mitochondrial | NAD(+)_C21H27N7O14P2 + dihydrolipoamide_C8H17NOS2 => lipoamide_C8H15NOS2 + NADH_C21H29N7O14P2 | mitochondria | 1.8.1.4 | LPD1 [YFL018C] | -
Alcohol dehydrogenase 3, mitochondrial | ethanol_C2H6O + NAD(+)_C21H27N7O14P2 <=> acetaldehyde_C2H4O + NADH_C21H29N7O14P2 | mitochondria | 1.1.1.1 | ADH3 [YMR083W] | -
Cytochrome b2, mitochondrial | (S)-lactate_C3H6O3 + 2 ferricytochrome c => 2 ferrocytochrome c + pyruvate_C3H4O3 | mitochondria | 1.1.2.3 | CYB2 [YML054C] | -
Pyruvate decarboxylase isozyme 2 | pyruvate_C3H4O3 => acetaldehyde_C2H4O + CO2_CO2 | cytosol | 4.1.1.1 | PDC5 [YLR134W] | -
Pyruvate decarboxylase isozyme 3 | pyruvate_C3H4O3 => acetaldehyde_C2H4O + CO2_CO2 | cytosol | 4.1.1.1 | PDC6 [YGR087C] | -
Pyruvate decarboxylase isozyme 1 | pyruvate_C3H4O3 => acetaldehyde_C2H4O + CO2_CO2 | cytosol | 4.1.1.1 | PDC1 [YLR044C] | -
Homocitrate synthase, cytosolic isozyme | acetyl-CoA_C23H38N7O17P3S + 2-oxoglutarate_C5H6O5 => homocitrate_C7H10O7 + coenzyme A_C21H36N7O16P3S | mitochondria | 2.3.3.14 | LYS20 [YDL182W] | -
Homocitrate synthase, mitochondrial | acetyl-CoA_C23H38N7O17P3S + 2-oxoglutarate_C5H6O5 => coenzyme A_C21H36N7O16P3S + homocitrate_C7H10O7 | cytosol | 2.3.3.14 | LYS21 [YDL131W] | -
Acetyl-coenzyme A synthetase 2 | coenzyme A_C21H36N7O16P3S + acetate_C2H4O2 + ATP_C10H16N5O13P3 => AMP_C10H14N5O7P + acetyl-CoA_C23H38N7O17P3S + diphosphate_H4O7P2 | cytosol | 6.2.1.1 | ACS2 [YLR153C] | -
Acetyl-CoA hydrolase | acetyl-CoA_C23H38N7O17P3S => coenzyme A_C21H36N7O16P3S + acetate_C2H4O2 | cytosol | 3.1.2.1 | ACH1 [YBL015W] | -
Acetyl-coenzyme A synthetase 1 | coenzyme A_C21H36N7O16P3S + acetate_C2H4O2 + ATP_C10H16N5O13P3 => AMP_C10H14N5O7P + acetyl-CoA_C23H38N7O17P3S + diphosphate_H4O7P2 | cytosol | 6.2.1.1 | ACS1 [YAL054C] | -
Homocitrate synthase, cytosolic isozyme | acetyl-CoA_C23H38N7O17P3S + 2-oxoglutarate_C5H6O5 => coenzyme A_C21H36N7O16P3S + homocitrate_C7H10O7 | cytosol | 2.3.3.14 | LYS20 [YDL182W] | -